Schematic model of the autophagy pathway demonstrates several relevant markers of autophagy which are potentially influenced by a high cholesterol diet as well as possible points of regulation try resveratrol (RV)
Resveratrol Regulates Autophagy Signaling in Chronically Ischemic Myocardium. Ashraf A. Sabe, et al. J Thorac Cardiovasc Surg. ;147(2):792-799. PMC3947125, F3

Candidate Homo sapiens genes, from OCR of the figure and alias matching: LAMP2, ATG12, ATG5, MTOR
